Oxalate: Ingenuity Pathway Analysis of the IL2-R pathway
Oxalate upregulates expression of IL-2Rβ and activates IL-2R signaling in HK-2 cells, a line of human renal epithelial cells. Sweaty Koul, et al. Am J Physiol Renal Physiol. 2014 May 1;306(9):F1039-F1046. PMC4010678, F3

Effects of oxalate: Ingenuity Pathway Analysis of the IL2-R pathway. For these studies, renal epithelial cells were exposed to oxalate and global gene expression changes were monitored using the Affymetrix platform. Ingenuity Pathway Analysis software was used to analyze gene expression data and model the IL2-R signaling pathway by comparing global expression patterns with third-party biological databases to compile the complex pathways and interactions taking place in the IL2-R pathway.
